L-cysteine biosynthesis I

Organism: Arabidopsis thaliana
Source: AraCyc 15.0

Identifier: CYSTSYN-PWY
Pathway class: L-cysteine Biosynthesis
Linked pathways: L-cysteine -> L-alanine biosynthesis III; hydrogen sulfide -> sulfate reduction II (assimilatory)
Evidence: experimental
References: PMID 16386330, 15579666, 10940562, 17293560, 9830017

Summary:
Cysteine biosynthesis represents the final step of sulfate assimilatory reduction and the sole entry point of reduced sulfur into an organic form in plants. Serine provides the amino acid backbone for cysteine synthesis which proceeds via the acetyl-activated intermediate O-acetylserine. Cysteine is not only a protein constituent, but a substrate for methionine biosynthesis, and a precursor for the synthesis of essential molecules such as glutathione, thiamine, biotin and coenzyme A. Both enzymes and the whole pathway occur in plastids, cytosol, and mitochondria. There are possible cross-talk and compensation of cysteine biosynthesis among the three subcellular locations[PMID 17293560]. 

Regulation mechanisms (reviewed in[PMID 16386330]): SAT activity limits the rate of cysteine formation. The cytosolic SAT isoforms are feedback inhibited by cysteine. In addition, SAT activity is regulated via the cysteine synthase complex (CSC) which consists of a dimmer of homotrimer SAT and a homodimer OAS-TL. By forming the complex, SAT becomes active whereas OAS-TL becomes inactive. When sulfide is in limited supply and OAS accumulates, it triggers the dissociation of the CSC complex. Thus SAT becomes inactive and consequently the consumption of serine and acetyl-CoA stops. 

The Arabidopsis genome contains five SAT genes and nine OAS-TL genes. SAT1, 3 and 5 are the predominantly expressed isoforms. The high Km of SAT2 and 4 suggests these two isoforms not likely important for cysteine biosynthesis in vivo[PMID 15579666]. OAS-TL A1, B and C are the three most expressed OAS-TL genes and the activities of the three isoforms have been characterized[PMID 10940562].

Steps:
1. L-serine + acetyl-CoA => O-acetyl-L-serine + coenzyme A (EC 2.3.1.30; SERINE-O-ACETTRAN-RXN)
   enzyme: serine O-acetyltransferase, encoded by SAT4 (AT4G35640.1); inhibited by L-cysteine (allosteric); Km L-serine 39500 µM, acetyl-CoA 45100 µM; located in cytosol; evidence: experimental, PMID 15579666
   enzyme: serine acetyltransferase, encoded by SAT1 (AT1G55920.1), SAT3 (AT3G13110.1); evidence: experimental
   enzyme: serine O-acetyltransferase, encoded by SAT2 (AT2G17640.1); Km L-serine 121400 µM, acetyl-CoA 24500 µM; located in cytosol; evidence: experimental, PMID 15579666
   enzyme: serine acetyltransferase, encoded by SAT5 (AT5G56760.1); inhibited by L-cysteine (allosteric); evidence: experimental
   enzyme: serine O-acetyltransferase, encoded by SAT5 (AT5G56760.1); inhibited by L-cysteine (allosteric); Km acetyl-CoA 280 µM, L-serine 2710 µM; located in cytosol; evidence: experimental, PMID 9048879, 9830017
   enzyme: serine O-acetyltransferase, encoded by SAT3 (AT3G13110.1); Km acetyl-CoA 20 µM, L-serine 1680 µM; located in mitochondrion; evidence: experimental, PMID 8639741, 9830017
   enzyme: serine O-acetyltransferase, encoded by SAT1 (AT1G55920.1); Km L-serine 1640 µM, acetyl-CoA 160 µM; located in chloroplast, cytosol; evidence: experimental, PMID 8867790, 9830017
2. O-acetyl-L-serine + hydrogen sulfide => H+ + L-cysteine + acetate (EC 2.5.1.47; ACSERLY-RXN)
   enzyme: cysteine synthase, encoded by AT3G03630.1, AT5G28020.1, AT3G61440.1, AT3G22460.1, AT3G04940.1; evidence: computational
   enzyme: O-acetylserine (thiol) lyase, encoded by oasC (AT3G59760.1); Km O-acetyl-L-serine 980 µM; located in mitochondrion; evidence: experimental, PMID 10940562
   enzyme: O-acetylserine (thiol) lyase, encoded by oasB (AT2G43750.1); Km O-acetyl-L-serine 810 µM; located in plastid; evidence: experimental, PMID 10940562
   enzyme: AT5G28030.1, encoded by DES1 (AT5G28030)
   enzyme: O-acetylserine (thiol) lyase, encoded by oasA1 (AT4G14880.1); Km O-acetyl-L-serine 1220 µM; located in cytosol; evidence: experimental, PMID 10940562

Genes (14): SERAT3;2, SERAT2;1, SERAT2;2, ATSERAT3;1, SERAT1;1, CS26, CYSD2, OASC, CYSC1, OASA2, CYSD1, OASB, DES1, OASA1
